Protoheme biosynthesis in Burkholderia lata (strain ATCC 17760 / DSM 23089 / LMG 22485 / NCIMB 9086 / R18194 / 383)

Class: Porphyrin-containing compound metabolism

Sub-pathway: protoheme from protoporphyrin-IX
Step 1 of 1: Ferrochelatase, gene hemH (Bcep18194_A3835), UniProt Q39JD2, EC 4.98.1.1
  heme b + 2 H(+) = protoporphyrin IX + Fe(2+) [RHEA:22584]
  Location: Cytoplasm
  Function: Catalyzes the ferrous insertion into protoporphyrin IX.
  Evidence for the pathway: by sequence model
